One subsystem of Haiman2020 Functional enzyme states in the E.coli glycolytic proteome metabolic model (BioModels MODEL2012150003), a genome-scale metabolic model of Escherichia coli: 9 reactions and 1 gene.

reaction | equation | compartment | EC | gene rule | PMID
PGK1 | E_PGK + Adenosine diphosphate <-> E_PGK_c_adp | cytosol | - | b2926 | -
PGK5 | 3-Phospho-D-glyceroyl-phosphate + E_PGK_c_adp <-> E_PGK_c_13dpg_adp | cytosol | - | b2926 | -
PGK6 | Adenosine diphosphate + E_PGK_c_13dpg <-> E_PGK_c_13dpg_adp | cytosol | - | b2926 | -
PGK9 | E_PGK_c_13dpg_adp <-> E_PGK_c_3pg_atp | cytosol | - | b2926 | -
PGK7 | E_PGK_c_3pg_atp <-> D-Glycerate-3-phosphate + E_PGK_c_atp | cytosol | - | b2926 | -
PGK3 | E_PGK_c_atp <-> Adenosine triphosphate + E_PGK | cytosol | - | b2926 | -
PGK2 | 3-Phospho-D-glyceroyl-phosphate + E_PGK <-> E_PGK_c_13dpg | cytosol | - | b2926 | -
PGK4 | E_PGK_c_3pg <-> D-Glycerate-3-phosphate + E_PGK | cytosol | - | b2926 | -
PGK8 | E_PGK_c_3pg_atp <-> Adenosine triphosphate + E_PGK_c_3pg | cytosol | - | b2926 | -

Subsystem: PGK enzyme module reactions